Biosynthesis of O&K-antigen in Vibrio parahaemolyticus

Organism: Vibrio parahaemolyticus (NCBI taxon 670)
Biosynthetic class: saccharide
Locus: AB353134.1
Annotation: completeness unknown, quality questionable.

Compounds
- O&K-antigen

Genes, in cluster order
- coaD (BAG50449.1): lipopolysaccharide core biosynthesis protein KdtB. predicted role: biosynthetic, additional; domains CTP_transf_like
- BAG50450.1: putative lipopolysaccharide A protein
- BAG50451.1: predicted glycosyl transferases. predicted role: biosynthetic, additional; domains Glycos_transf_2
- BAG50452.1: putative lipopolysaccharide biosynthesis glycosyltransferase. predicted role: biosynthetic, additional; domains Glycos_transf_2
- BAG50453.1: putative lipopolysaccharide biosynthesis protein. predicted role: biosynthetic, additional; domains Glyco_transf_9
- BAG50454.1: diacylglycerol kinase
- BAG50455.1: 3-deoxy-D-manno-octulosonic-acid kinase. predicted role: biosynthetic, additional; domains Pkinase
- BAG50456.1: dTDP-D-glucose 4,6-dehydratase. predicted role: biosynthetic, additional; domain order NAD_binding_4
- BAG50457.1: glucose-1-phosphate-thymidylyltransferase. predicted role: biosynthetic, additional; domains NTP_transf_3
- BAG50458.1: WblP protein
- BAG50459.1: putative butyryltransferase
- BAG50460.1: WblQ protein. predicted role: biosynthetic, additional; domain order Aminotran_5
- BAG50461.1: putative glycosyl transferase. predicted role: biosynthetic, additional; domains Glycos_transf_2
- BAG50462.1: hypothetical protein
- BAG50463.1: hypothetical protein
- BAG50464.1: putative prenyltransferase. predicted role: biosynthetic, additional; domains ubiA
- BAG50465.1: hypothetical protein
- BAG50466.1: putative oxidoreductase,FAD-binding protein
- BAG50467.1: putative oxidoreductase, short-chain dehydrogenase/reductase. predicted role: biosynthetic, additional; domains Polysacc_synt_2
- BAG50468.1: hypothetical protein
- BAG50469.1: putative 3-deoxy-D-manno-octulosonic-acid transferase. predicted role: biosynthetic, additional; domains Glycos_transf_1
- BAG50470.1: putative glycosyl transferase
- BAG50471.1: ADP-heptose-LPS heptosyltransferase II. predicted role: biosynthetic, additional; domains Glyco_transf_9
- BAG50472.1: putative Lex2B
- BAG50473.1: lipid A biosynthesis lauroyl acyltransferase
- gmhD (BAG50474.1): ADP glyceromanno-heptose 6-epimerase. predicted role: biosynthetic, additional; domains RmlD_sub_bind
- BAG50475.1: putative OtnG protein
- BAG50476.1: hypothetical protein
- BAG50477.1: putative regulator
- BAG50478.1: hypothetical protein
- BAG50479.1: hypothetical protein
- BAG50480.1: OtnA protein. predicted role: transport; domains Poly_export
- BAG50481.1: OtnB protein. predicted role: transport
- BAG50482.1: hypothetical protein
- BAG50483.1: hypothetical protein
- BAG50484.1: hypothetical protein
- BAG50485.1: hypothetical protein. predicted role: biosynthetic, additional; domains Polysacc_synt
- BAG50486.1: hypothetical protein
- BAG50487.1: hypothetical protein
- BAG50488.1: hypothetical protein. predicted role: biosynthetic, additional; domains Glycos_transf_2
- BAG50489.1: hypothetical protein
- BAG50490.1: putative GDP-mannose-4,6-dehydratase. predicted role: biosynthetic, additional; domains RmlD_sub_bind
- BAG50491.1: putative nucleotide di-P-sugar epimerase or dehydratase. predicted role: biosynthetic, additional; domains RmlD_sub_bind
- BAG50492.1: putative GDP-mannose mannosylhydrolase
- BAG50493.1: putative mannose-1-phosphate guanylyltransferase. predicted role: biosynthetic, additional; domains NTP_transf_3, MannoseP_isomer
- BAG50494.1: putative phosphomannomutase
- BAG50495.1: putative mannose-6-phosphate isomer
- BAG50496.1: predicted glycosyl transferases. predicted role: biosynthetic, additional; domains Glycos_transf_2
- BAG50497.1: putative exopolysaccharide biosynthesis protein. predicted role: biosynthetic, additional; domains Bac_transf
- BAG50498.1: UDP-glucose 6-dehydrogenase. predicted role: biosynthetic, additional
- BAG50499.1: UTP-glucose-1-phosphate uridylyltransferase. predicted role: biosynthetic, additional; domains NTP_transf_3
- BAG50500.1: putative transposase. predicted role: other
- BAG50501.1: hypothetical protein
- BAG50502.1: hypothetical protein
- BAG50503.1: hypothetical protein
- BAG50504.1: hypothetical protein
- BAG50505.1: ISSod13, transposase
- BAG50506.1: putative transposase. predicted role: other
- BAG50507.1: putative transposase
- BAG50508.1: hypothetical protein
- BAG50509.1: triosephosphate isomerase

References: PMID 18557895